TOB2 protein (gene TOB2, UniProt A4FUY5, BMDBP02572)

Organism: Bos taurus
Type: enzyme
General function: Involved in vitamin D receptor binding

Associated metabolites:
24,25-Dihydroxyvitamin D